Organism: Arabidopsis thaliana
Source: PlantGSEA

Genes (35):
- AT1G11810 (F-box associated ubiquitination effector family protein)
- AT1G25141 (F-box associated ubiquitination effector family protein)
- AT1G32140 (F-box family protein)
- AT1G67450 (F-box and associated interaction domains-containing protein)
- AT2G04920 (F-box and associated interaction domains-containing protein)
- AT2G18780 (F-box and associated interaction domains-containing protein)
- AT2G24510 (F-box associated ubiquitination effector family protein)
- AT2G27520 (F-box and associated interaction domains-containing protein)
- AT3G13820 (F-box and associated interaction domains-containing protein)
- AT3G13830 (F-box and associated interaction domains-containing protein)
- AT3G16820 (F-box and associated interaction domains-containing protein)
- AT3G16880 (F-box and associated interaction domains-containing protein)
- AT3G17265 (F-box and associated interaction domains-containing protein)
- AT3G17280 (F-box and associated interaction domains-containing protein)
- AT3G17540 (F-box and associated interaction domains-containing protein)
- AT3G17570 (F-box and associated interaction domains-containing protein)
- AT3G19880 (F-box and associated interaction domains-containing protein)
- AT3G20710 (F-box family protein)
- AT3G21170 (F-box/associated interaction domain protein)
- AT3G22350 (F-box and associated interaction domains-containing protein)
- AT3G22700 (F-box and associated interaction domains-containing protein)
- AT3G22710 (F-box family protein)
- AT3G22720 (F-box/associated interaction domain protein)
- AT3G24580 (F-box and associated interaction domains-containing protein)
- AT3G49510 (F-box family protein)
- AT3G49520 (F-box and associated interaction domains-containing protein)
- AT4G33290 (F-box and associated interaction domains-containing protein)
- AT5G36200 (F-box and associated interaction domains-containing protein)
- AT5G36730 (F-box and associated interaction domains-containing protein)
- AT5G36820 (F-box and associated interaction domains-containing protein)
- AT5G42460 (F-box and associated interaction domains-containing protein)
- LpxC1 (UDP-3-O-acyl N-acetylglycosamine deacetylase family protein)
- LpxC2 (UDP-3-O-acyl N-acetylglycosamine deacetylase family protein)
- LpxC3 (UDP-3-O-acyl N-acetylglycosamine deacetylase family protein)
- LpxC5 (UDP-3-O-acyl N-acetylglycosamine deacetylase family protein)

Predicted targets of miR859 by Gustafson et al. ASRP: The Arabidopsis Small RNA Project Database. Nucleic Acids Res 33, D637-40.

Gene list: GUSTAFSON_MIR859
Eukaryotes produce functionally diverse classes of small RNAs (20-25 nt). These include microRNAs (miRNAs), which act as regulatory factors during growth and development, and short-interfering RNAs (siRNAs), which function in several epigenetic and post-transcriptional silencing systems. The Arabidopsis Small RNA Project (ASRP) seeks to characterize and functionally analyze the major classes of endogenous small RNAs in plants. The ASRP database provides a repository for sequences of small RNAs cloned from various Arabidopsis genotypes and tissues. Version 3.0 of the database contains 1920 unique sequences, with tools to assist in miRNA and siRNA identification and analysis. The comprehensive database is publicly available through a web interface at http://asrp.cgrb.oregonstate.edu.
Authors: Liming Lai and Xijin Ge
Collection: miRNA
